NUT2 (SGD:S000006372)
GO-CAM causal activity model. Organism: Saccharomyces cerevisiae S288C.

Annotated activities:
- NUT2 has no recorded molecular function [no data found: GO_REF:0000015]
- NUT2 acts in positive regulation of transcription by RNA polymerase II [mutant phenotype: PMID 9891034]
- NUT2 acts in RNA polymerase II preinitiation complex assembly [mutant phenotype: PMID 27688401]
- NUT2 acts in negative regulation of transcription by RNA polymerase II [genetic interaction: PMID 9671481]
Other statements:
- NUT2 (part of core mediator complex) [direct assay: PMID 9891034]